Pathway: protein lipoylation via endogenous pathway
Organism: Cellvibrio japonicus (strain Ueda107) (Pseudomonas fluorescens subsp. cellulosa)

Class: Protein modification

Sub-pathway: protein N(6)-(lipoyl)lysine from octanoyl-[acyl-carrier-protein]
Step 1 of 2: Octanoyltransferase, gene lipB (CJA_0796), UniProt B3PKN9, EC 2.3.1.181
  octanoyl-[ACP] + L-lysyl-[protein] = N(6)-octanoyl-L-lysyl-[protein] + holo-[ACP] + H(+) [RHEA:17665]
  Location: Cytoplasm
  Evidence for the pathway: by sequence model
